Enzyme: phenol O-methyltransferase
EC 2.1.1.25
Class: Transferases > Transferring one-carbon groups > Methyltransferases
Systematic name: S-adenosyl-L-methionine:phenol O-methyltransferase
Also called: PMT

## Reaction
S-adenosyl-L-methionine + phenol = S-adenosyl-L-homocysteine + anisole

## Reactions in KEGG
S-Adenosyl-L-methionine + Phenol <=> S-Adenosyl-L-homocysteine + Anisole (R01239)

## Substrates
S-adenosyl-L-methionine; phenol

## Products
S-adenosyl-L-homocysteine; anisole

## Comment
Acts on a wide variety of simple alkyl-, methoxy- and halo-phenols.

## History
EC 2.1.1.25 created 1972

## References
Axelrod J and Daly J. Phenol-O-methyltransferase. Biochim Biophys Acta 159:472-8 (1968) PMID:5657870
